hsp-16.1 (WB:WBGene00002015)
GO-CAM causal activity model. Organism: Caenorhabditis elegans.

Annotated activities:
- hsp-16.1 acts in response to heat [expression pattern: PMID 1550963]
Other statements:
- hsp-16.1 (located in Golgi medial cisterna) [direct assay: PMID 22972192]